a (Z)-omega-(methylsulfanyl)-N-sulfo-alkylhydroximate S-glucoside (cpd43394) in ModelSEED biochemistry

Formed in:
- 3-phosphoadenylylsulfate + an aliphatic (Z)-desulfo-glucosinolate <=> Adenosine 3-5-bisphosphate + H+ + a (Z)-omega-(methylsulfanyl)-N-sulfo-alkylhydroximate S-glucoside (rxn53355)
Consumed in:
- NADPH + O2 + H+ + a (Z)-omega-(methylsulfanyl)-N-sulfo-alkylhydroximate S-glucoside <=> H2O + NADP + a (Z)-omega-(methylsulfinyl)-alkyl-glucosinolate (rxn51504)